Organism: Homo sapiens
Source: PanglaoDB, cell type

Members (49):
- AGR2, ALDOC, APOD, ART3, ASPA, BAG3, BCAS1, BCHE, CADM4, CCN3, CD82, CLDN19, CMTM5, CNP, CRYAB, CTHRC1, EGFL8, GFAP, GFRA3, GPR37L1, ITGB4, KCNA1, LAMC1, LGI4, MAG, MATN2, MPZ, NDRG1, NF2, NGFR, NPY, NRN1, NTRK1, O55186, OLIG1, PLP1, PLXNA1, PMP22, POU3F1, PRX, RXRG, S100B, SCN7A, SEMA3B, SEPTIN9, SOX10, STMN1, TAGLN, TST

Category: Schwann cells